Regulon: sep1 regulon
Species: Schizosaccharomyces pombe
Database: Gene Ontology annotations (PomBase)
Regulator gene: SPBC4C3.12, DNA-binding forkhead transcription factor Sep1

Activated targets (7):
- plo1 (SPAC23C11.16), Polo kinase Plo1: target of RNA polymerase II cis-regulatory region sequence-specific DNA binding, high-throughput direct assay, PMID 40015273; target of DNA-binding transcription factor activity, RNA polymerase II-specific, curator inference, PMID 18057023; target of DNA-binding transcription activator activity, RNA polymerase II-specific, mutant phenotype, during or as part of mitotic M phase, PMID 15195092
- myp2 (SPAC4A8.05c), Myo3-like myosin II heavy chain myp2: target of DNA-binding transcription activator activity, RNA polymerase II-specific, mutant phenotype, during or as part of mitotic M phase, PMID 15195092
- klp5 (SPBC2F12.13), kinesin-8 family plus-end directed microtubule motor Klp5: target of DNA-binding transcription activator activity, RNA polymerase II-specific, mutant phenotype, during or as part of mitotic M phase, PMID 15195092
- ark1 (SPCC320.13c), aurora kinase: target of DNA-binding transcription activator activity, RNA polymerase II-specific, mutant phenotype, during or as part of mitotic M phase, PMID 15195092
- cdc22 (SPAC1F7.05), ribonucleoside reductase large subunit Cdc22: target of DNA-binding transcription activator activity, RNA polymerase II-specific, experiment, during or as part of mitotic G1 phase, PMID 18057023
- cdc15 (SPAC20G8.05c), F-BAR domain protein Cdc15: target of DNA-binding transcription activator activity, RNA polymerase II-specific, experiment, during or as part of mitotic G1 phase, PMID 18057023
- fkh2 (SPBC16G5.15c), DNA-binding forkhead transcription factor Fkh2: target of DNA-binding transcription activator activity, RNA polymerase II-specific, experiment, during or as part of mitotic G1 phase, PMID 18057023

Targets with no stated sign (33):
- pun1 (SPAC15A10.09c), SUR7 family protein: target of RNA polymerase II cis-regulatory region sequence-specific DNA binding, high-throughput direct assay, PMID 40015273
- mde6 (SPAC15A10.10), muskelin: target of RNA polymerase II cis-regulatory region sequence-specific DNA binding, high-throughput direct assay, PMID 40015273
- rrp1 (SPAC17A2.12), ATP-dependent DNA helicase: target of RNA polymerase II cis-regulatory region sequence-specific DNA binding, high-throughput direct assay, PMID 40015273
- plb1 (SPAC1A6.04c), lysophospholipase 1: target of RNA polymerase II cis-regulatory region sequence-specific DNA binding, high-throughput direct assay, PMID 40015273
- SPOM_SPAC26H5.09C (SPAC26H5.09c), gfo/idh/mocA family oxidoreductase: target of RNA polymerase II cis-regulatory region sequence-specific DNA binding, high-throughput direct assay, PMID 40015273
- dbl4 (SPAC328.02), ubiquitin-protein ligase: target of RNA polymerase II cis-regulatory region sequence-specific DNA binding, high-throughput direct assay, PMID 40015273
- tps1 (SPAC328.03), alpha,alpha-trehalose-phosphate synthase (UDP-forming): target of RNA polymerase II cis-regulatory region sequence-specific DNA binding, high-throughput direct assay, PMID 40015273
- inv2 (SPAC8E11.01c), beta-fructofuranosidase: target of RNA polymerase II cis-regulatory region sequence-specific DNA binding, high-throughput direct assay, PMID 40015273
- rad24 (SPAC8E11.02c), 14-3-3 protein Rad24: target of RNA polymerase II cis-regulatory region sequence-specific DNA binding, high-throughput direct assay, PMID 40015273
- pvg1 (SPAC8F11.10c), Golgi pyruvyl transferase Pvg1: target of RNA polymerase II cis-regulatory region sequence-specific DNA binding, high-throughput direct assay, PMID 40015273
- pfl2 (SPAPB15E9.01c), protein Pfl2: target of RNA polymerase II cis-regulatory region sequence-specific DNA binding, high-throughput direct assay, PMID 40015273
- exg1 (SPBC1105.05), cell wall glucan 1,6-beta-glucosidase Exg1: target of RNA polymerase II cis-regulatory region sequence-specific DNA binding, high-throughput direct assay, PMID 40015273
- nep2 (SPBC32H8.02c), NEDD8 protease Nep2: target of RNA polymerase II cis-regulatory region sequence-specific DNA binding, high-throughput direct assay, PMID 40015273
- omh5 (SPBC32H8.08c), Golgi alpha-1,2-mannosyltransferase Omh5: target of RNA polymerase II cis-regulatory region sequence-specific DNA binding, high-throughput direct assay, PMID 40015273
- wdr8 (SPBC32H8.09), WD repeat-containing protein: target of RNA polymerase II cis-regulatory region sequence-specific DNA binding, high-throughput direct assay, PMID 40015273
- SPOM_SPBC32H8.15 (SPBC32H8.15), uncharacterized protein: target of RNA polymerase II cis-regulatory region sequence-specific DNA binding, high-throughput direct assay, PMID 40015273
- psy1 (SPCC825.03c), plasma membrane SNARE Psy1: target of RNA polymerase II cis-regulatory region sequence-specific DNA binding, high-throughput direct assay, PMID 40015273
- SPOM_SPNCRNA.1165 (SPNCRNA.1165), ncRNA: target of RNA polymerase II cis-regulatory region sequence-specific DNA binding, high-throughput direct assay, PMID 40015273
- SPOM_SPNCRNA.1609 (SPNCRNA.1609), ncRNA: target of RNA polymerase II cis-regulatory region sequence-specific DNA binding, high-throughput direct assay, PMID 40015273
- SPOM_SPNCRNA.1657 (SPNCRNA.1657), ncRNA: target of RNA polymerase II cis-regulatory region sequence-specific DNA binding, high-throughput direct assay, PMID 40015273
- SPOM_SPNCRNA.435 (SPNCRNA.435), ncRNA: target of RNA polymerase II cis-regulatory region sequence-specific DNA binding, high-throughput direct assay, PMID 40015273
- SPOM_SPNCRNA.529 (SPNCRNA.529), ncRNA: target of RNA polymerase II cis-regulatory region sequence-specific DNA binding, high-throughput direct assay, PMID 40015273
- SPOM_SPNCRNA.857 (SPNCRNA.857), ncRNA: target of RNA polymerase II cis-regulatory region sequence-specific DNA binding, high-throughput direct assay, PMID 40015273
- SPOM_SPNCRNA.904 (SPNCRNA.904), ncRNA: target of RNA polymerase II cis-regulatory region sequence-specific DNA binding, high-throughput direct assay, PMID 40015273
- SPOM_SPNCRNA.954 (SPNCRNA.954), ncRNA: target of RNA polymerase II cis-regulatory region sequence-specific DNA binding, high-throughput direct assay, PMID 40015273
- SPOM_SPNCRNA.963 (SPNCRNA.963), ncRNA: target of RNA polymerase II cis-regulatory region sequence-specific DNA binding, high-throughput direct assay, PMID 40015273
- snR95 (SPSNORNA.47), ncRNA: target of RNA polymerase II cis-regulatory region sequence-specific DNA binding, high-throughput direct assay, PMID 40015273
- fin1 (SPAC19E9.02), NIMA-like serine/threonine protein kinase Fin1: target of DNA-binding transcription factor activity, RNA polymerase II-specific, curator inference, PMID 18057023
- sid2 (SPAC24B11.11c), serine/threonine protein kinase (NDR family) Sid2: target of DNA-binding transcription factor activity, RNA polymerase II-specific, curator inference, PMID 18057023
- spo12 (SPAC3F10.15c), Spo12 family nuclear protein: target of DNA-binding transcription factor activity, RNA polymerase II-specific, curator inference, PMID 18057023
- mcm2 (SPBC4.04c), MCM DNA helicase complex subunit Mcm2: target of DNA-binding transcription factor activity, RNA polymerase II-specific, curator inference, PMID 18057023
- ppb1 (SPBP4H10.04), calcium-dependent serine/threonine protein phosphatase calcineurin catalytic subunit Ppb1: target of DNA-binding transcription factor activity, RNA polymerase II-specific, curator inference, PMID 18057023
- mid1 (SPCC4B3.15), anillin-related medial ring protein Mid1: target of DNA-binding transcription factor activity, RNA polymerase II-specific, curator inference, PMID 18057023
